# TBC1D22A (TBC1 domain family member 22A)

Organism: Homo sapiens
Source: OmniPath curated transcription factor targets

Targets, with the resources that list them (1):
- ACBD3 (acyl-CoA binding domain containing 3): TRRUST; PMID 23572552
